Looking for Resistance to Soft Rot Disease of Potatoes Facing Environmental Hypoxia
Looking for Resistance to Soft Rot Disease of Potatoes Facing Environmental Hypoxia. Tomasz Maciag, et al. Int J Mol Sci. 2024 Apr;25(7):3757. PMC11011919, F2

Plant ethylene signaling leads to the expression of genes, leading to waterlogging adaptations. Constantly produced ethylene is trapped in submerged tissues due to the low diffusion of nonpolar gases in water and cannot escape into the atmosphere. Ethylene is then bound by ethylene receptors, inhibiting their activity. In the canonical pathway, ethylene receptors bind ethylene preventing them from activating constitutive triple response 1 (CTR1). Inactive CTR1 kinase no longer phosphorylates ethylene-insensitive 2 (EIN2), leading to its activation and following the activation of hypoxia transcription factors. The non-canonical pathway (marked by a dotted line) starts with a suppressed ETR1 receptor, which no longer activates CTR1 phosphorylates Arabidopsis histidine-containing phosphotransfer proteins (AHPs) (linking the ethylene sensing with cytokine signaling), which in turn activate Arabidopsis response regulators (ARR) by phosphotransfer. ARRs regulate the expression of waterlogging response genes. Prepared based on [,]. The red arrows demonstrate inhibition and the green arrows represent induction.
